MNXR159617: Delta-6` desaturase (16:1(9Z)/16:3(6Z,9Z,12Z))(MGDG sn-2)

Reaction: 1,2-Diacyl-3-O-galactosyl-sn-glycerol(16:1(9Z)/16:2(9Z,12Z)) (MNXM1093367) + 2 a reduced ferredoxin [iron-sulfur] cluster (MNXM169) + O2 (MNXM735438) = 1,2-Diacyl-3-O-galactosyl-sn-glycerol(16:1(9Z)/16:3(6Z,9Z,12Z)) (MNXM1093368) + 2 an oxidized ferredoxin [iron-sulfur] cluster (MNXM178) + 2 H2O (WATER)
Not balanced or not checked.
Compounds:
- 1,2-Diacyl-3-O-galactosyl-sn-glycerol(16:1(9Z)/16:2(9Z,12Z)) (MNXM1093367; biggM:mgdg1619Z162n4)
- a reduced ferredoxin [iron-sulfur] cluster (MNXM169; metacycM:Reduced-ferredoxins), Fe2S2*8, charge 1, SMILES [*][*][Fe+2]1([*][*])[S-2][Fe+3]([*][*])([*][*])[S-2]1
- O2 (MNXM735438; chebi:15379), O2, charge 0, SMILES O=O
- 1,2-Diacyl-3-O-galactosyl-sn-glycerol(16:1(9Z)/16:3(6Z,9Z,12Z)) (MNXM1093368; biggM:mgdg1619Z163n4)
- an oxidized ferredoxin [iron-sulfur] cluster (MNXM178; metacycM:Oxidized-ferredoxins), Fe2S2*8, charge 2, SMILES [*][*][Fe+3]1([*][*])[S-2][Fe+3]([*][*])([*][*])[S-2]1
- H2O (WATER; mnx:WATER), H2O, charge 0, SMILES [H]O[H]

The same reaction in each source database:
- BiGG MGDGD6DS_HDE_HDTE_sn2_h (Delta-6` desaturase (16:1(9Z)/16:3(6Z,9Z,12Z))(MGDG sn-2)): 2 Oxidized ferredoxin + 2 H2O H2O + 1,2-Diacyl-3-O-galactosyl-sn-glycerol(16:1(9Z)/16:3(6Z,9Z,12Z)) = 2 Reduced ferredoxin + 2 H+ + O2 O2 + 1,2-Diacyl-3-O-galactosyl-sn-glycerol(16:1(9Z)/16:2(9Z,12Z))
